Effect of miR-21 on osteoclastogenesis
miR-21 promotes osteoclastogenesis through activation of PI3K/Akt signaling by targeting Pten in RAW264.7 cells. Shengli Wang, et al. Mol Med Rep. 2020 Mar;21(3):1125-1132. PMC7003029, F6

Effect of miR-21 on osteoclastogenesis. miR-21 regulated the PI3K/Akt signaling pathway in osteoclast differentiation by targeting Pten. miR, microRNA; RANK, receptor activator of NF-κB; RANKL, RANK ligand; IKB, IκB kinase; NFATc1, nuclear factor of activated T cell.

Candidate Homo sapiens genes, from OCR of the figure and alias matching: TNFSF11, TNFRSF11A, PIK3CA, PIK3CG, PIK3R3, PIK3R4, PIK3CB, PIK3CD, PIK3R5, PIK3R6, PTEN, AKT2, AKT3, AKT1, FOS, NFATC1
